METTL5-TRM112 methyltransferase complex
Type: complex
Organism: Homo sapiens
Identifier: SIGNOR-C658
Members: TRMT112, METTL5

Curated causal relations that act on it:
1. METTL5 (rRNA N(6)-adenosine-methyltransferase METTL5) is a component of METTL5-TRM112 methyltransferase complex (complex).
  Evidence (PMID 31328227; Homo sapiens): Here, we identify METTL5 as the enzyme responsible for 18S rRNA m6A modification and confirm ZCCHC4 as the 28S rRNA modification enzyme. We show that METTL5 must form a heterodimeric complex with TRMT112, a known methyltransferase activator, to gain metabolic stability in cells.
2. TRMT112 (Multifunctional methyltransferase subunit TRM112-like protein) is a component of METTL5-TRM112 methyltransferase complex (complex).
  Evidence (PMID 31328227; Homo sapiens): Here, we identify METTL5 as the enzyme responsible for 18S rRNA m6A modification and confirm ZCCHC4 as the 28S rRNA modification enzyme. We show that METTL5 must form a heterodimeric complex with TRMT112, a known methyltransferase activator, to gain metabolic stability in cells.